A compound

[Properties]
  Formula: C13H14N2
  Exact mass: 198.1157
  Mol weight: 198.26

The compound described above: Tacrine
KEGG compound C01453

[Comment]
  Same as: D08555

[Cross-references]
  CAS: 321-64-2
  PubChem: 4630
  ChEBI: 45980
  PDB-CCD: THA[PDBj]
  NIKKAJI: J5.670G
